dual specificity protein kinase CLK2/3
KEGG ortholog K08823
Symbol: CLK2_3
EC: 2.7.12.1

Functional classification:
- KEGG Orthology (KO) > Brite Hierarchies > Protein families: metabolism > Protein kinases
- KEGG Orthology (KO) > Brite Hierarchies > Protein families: genetic information processing > Spliceosome
- Enzymes > 2. Transferases > 2.7  Transferring phosphorus-containing groups > 2.7.12  Dual-specificity kinases (those acting on Ser/Thr and Tyr residues) > 2.7.12.1  dual-specificity kinase
- Protein kinases > Serine/threonine kinases: CMGC group > CLK family
- Spliceosome > Other splicing related proteins > Spliceosome associated proteins (SAPs) > Other SAPs

Genes in model organisms:
- Homo sapiens (human): CLK2, CLK3
- Mus musculus (house mouse): Clk3, Gm45927, Clk2
- Drosophila melanogaster (fruit fly): Doa
- Caenorhabditis elegans (nematode): madd-3
- Rattus norvegicus (rat): Clk3, Clk2
- Danio rerio (zebrafish): clk2a, clk2b

References:
- Eisenreich A et al. Cdc2-like kinases and DNA topoisomerase I regulate alternative splicing of tissue factor in human endothelial cells. Circ Res 104:589-99 (2009) doi:10.1161/CIRCRESAHA.108.183905
- Nayler O et al. Characterization and comparison of four serine- and arginine-rich (SR) protein kinases. Biochem J 326 ( Pt 3):693-700 (1997) PMID:9307018
